Reaction: UDP + N-Acetyl-D-glucosaminyl-1,3-beta-D-galactosyl-1,4-N-acetyl-beta-D-glucosaminyl-1,3-beta-D-galactosyl-1,4-beta-D-glucosylceramide = UDP-N-acetyl-alpha-D-glucosamine + a neolactoside nLc4Cer(d18:1(4E))
Not balanced or not checked.
Compounds:
- UDP (MNXM1102128; chebi:58223), C9H11N2O12P2, charge -3, SMILES O=C1C=CN([C@@H]2O[C@H](COP(=O)([O-])OP(=O)([O-])[O-])[C@@H](O)[C@H]2O)C(=O)N1
- N-Acetyl-D-glucosaminyl-1,3-beta-D-galactosyl-1,4-N-acetyl-beta-D-glucosaminyl-1,3-beta-D-galactosyl-1,4-beta-D-glucosylceramide (MNXM735536; keggC:C04938), C53H92N3O28*, charge 0, SMILES [*]C(=O)NC(CO[C@@H]1O[C@H](CO)[C@@H](O[C@@H]2O[C@H](CO)[C@H](O)[C@H](O[C@@H]3O[C@H](CO)[C@@H](O[C@@H]4O[C@H](CO)[C@H](O)[C@H](O[C@@H]5O[C@H](CO)[C@@H](O)[C@H](O)[C@H]5NC(C)=O)[C@H]4O)[C@H](O)[C@H]3NC(C)=O)[C@H]2O)[C@H](O)[C@H]1O)C(O)/C=C/CCCCCCCCCCCCC
- UDP-N-acetyl-alpha-D-glucosamine (MNXM1104529; chebi:57705), C17H25N3O17P2, charge -2, SMILES CC(=O)N[C@H]1[C@@H](OP(=O)([O-])OP(=O)([O-])OC[C@H]2O[C@@H](N3C=CC(=O)NC3=O)[C@H](O)[C@@H]2O)O[C@H](CO)[C@@H](O)[C@@H]1O
- a neolactoside nLc4Cer(d18:1(4E)) (MNXM729627; chebi:17006), C45H79N2O23*, charge 0, SMILES [*]C(=O)N[C@@H](CO[C@@H]1O[C@H](CO)[C@@H](O[C@@H]2O[C@H](CO)[C@H](O)[C@H](O[C@@H]3O[C@H](CO)[C@@H](O[C@@H]4O[C@H](CO)[C@H](O)[C@H](O)[C@H]4O)[C@H](O)[C@H]3NC(C)=O)[C@H]2O)[C@H](O)[C@H]1O)[C@H](O)/C=C/CCCCCCCCCCCCC

The same reaction in each source database:
- KEGG: UDP-N-acetyl-alpha-D-glucosamine + beta-D-Galactosyl-(1->4)-N-acetyl-beta-D-glucosaminyl-(1->3)-beta-D-galactosyl-(1->4)-beta-D-glucosyl-(1<->1)-ceramide <=> UDP + N-Acetyl-D-glucosaminyl-1,3-beta-D-galactosyl-1,4-N-acetyl-beta-D-glucosaminyl-1,3-beta-D-galactosyl-1,4-beta-D-glucosylceramide

Names: UDP-N-acetyl-D-glucosamine:beta-D-galactosyl-1,4-N-acetyl-beta-D-glucosaminyl-1,3-beta-D-galactosyl-1,4-beta-D-glucosylceramide beta-1,3-acetylglucosaminyltransferase; N-acetyllactosaminide beta-1,3-N-acetylglucosaminyltransferase
EC numbers: 2.4.1.149 (N-acetyllactosaminide beta-1,3-N-acetylglucosaminyltransferase)
Source identifiers: KEGG R04659
MetaNetX MNXR148888
